CISH (cytokine inducible SH2 containing protein)
Homo sapiens, UbiBrowser, known E3 ligase substrates

E3 family: SOCS_VHL_BC-box

Substrates (1):
- BCL2L11 (BCL2 like 11): Further analyses revealed that Drg1 promotes degradation of Bim through the Cullin2/ElonginB-CIS ubiquitin-protein ligase complex; PMID 19622774
